ID1 (Homo sapiens): relations recorded in PhosphoSitePlus

ID1 has its phosphorylation controlled by CAMK2A [PMID 22617229, 29079782].